# Complex I

Organism: Homo sapiens
Source: MitoCarta3.0 (Rath et al. 2021, PMID:33174596)

CI subunits (44):
- NDUFB2 (NADH:ubiquinone oxidoreductase subunit B2)
- NDUFB1 (NADH:ubiquinone oxidoreductase subunit B1)
- NDUFC1 (NADH:ubiquinone oxidoreductase subunit C1)
- MT-ND5 (mitochondrially encoded NADH dehydrogenase 5)
- NDUFA5 (NADH:ubiquinone oxidoreductase subunit A5)
- NDUFS4 (NADH:ubiquinone oxidoreductase subunit S4)
- NDUFA12 (NADH:ubiquinone oxidoreductase subunit A12)
- NDUFS2 (NADH:ubiquinone oxidoreductase core subunit S2)
- NDUFC2 (NADH:ubiquinone oxidoreductase subunit C2)
- MT-ND4 (mitochondrially encoded NADH dehydrogenase 4)
- NDUFB9 (NADH:ubiquinone oxidoreductase subunit B9)
- NDUFA11 (NADH:ubiquinone oxidoreductase subunit A11)
- NDUFB6 (NADH:ubiquinone oxidoreductase subunit B6)
- NDUFA8 (NADH:ubiquinone oxidoreductase subunit A8)
- MT-ND3 (mitochondrially encoded NADH dehydrogenase 3)
- NDUFB4 (NADH:ubiquinone oxidoreductase subunit B4)
- NDUFB5 (NADH:ubiquinone oxidoreductase subunit B5)
- NDUFS7 (NADH:ubiquinone oxidoreductase core subunit S7)
- NDUFB10 (NADH:ubiquinone oxidoreductase subunit B10)
- NDUFV2 (NADH:ubiquinone oxidoreductase core subunit V2)
- NDUFS1 (NADH:ubiquinone oxidoreductase core subunit S1)
- NDUFA6 (NADH:ubiquinone oxidoreductase subunit A6)
- NDUFV3 (NADH:ubiquinone oxidoreductase subunit V3)
- NDUFAB1 (NADH:ubiquinone oxidoreductase subunit AB1)
- NDUFA1 (NADH:ubiquinone oxidoreductase subunit A1)
- NDUFA13 (NADH:ubiquinone oxidoreductase subunit A13)
- NDUFA9 (NADH:ubiquinone oxidoreductase subunit A9)
- MT-ND6 (mitochondrially encoded NADH dehydrogenase 6)
- MT-ND4L (mitochondrially encoded NADH 4L dehydrogenase)
- NDUFS6 (NADH:ubiquinone oxidoreductase subunit S6)
- NDUFB11 (NADH:ubiquinone oxidoreductase subunit B11)
- NDUFS5 (NADH:ubiquinone oxidoreductase subunit S5)
- NDUFS3 (NADH:ubiquinone oxidoreductase core subunit S3)
- NDUFA2 (NADH:ubiquinone oxidoreductase subunit A2)
- NDUFV1 (NADH:ubiquinone oxidoreductase core subunit V1)
- NDUFA10 (NADH:ubiquinone oxidoreductase subunit A10)
- NDUFB7 (NADH:ubiquinone oxidoreductase subunit B7)
- NDUFS8 (NADH:ubiquinone oxidoreductase core subunit S8)
- NDUFA3 (NADH:ubiquinone oxidoreductase subunit A3)
- MT-ND1 (mitochondrially encoded NADH dehydrogenase 1)
- NDUFA7 (NADH:ubiquinone oxidoreductase subunit A7)
- NDUFB3 (NADH:ubiquinone oxidoreductase subunit B3)
- NDUFB8 (NADH:ubiquinone oxidoreductase subunit B8)
- MT-ND2 (mitochondrially encoded NADH dehydrogenase 2)

CI assembly factors (22):
- NDUFAF7 (NADH:ubiquinone oxidoreductase complex assembly factor 7)
- ACAD9 (acyl-CoA dehydrogenase family member 9)
- NDUFAF1 (NADH:ubiquinone oxidoreductase complex assembly factor 1)
- NDUFAF3 (NADH:ubiquinone oxidoreductase complex assembly factor 3)
- NUBPL (NUBP iron-sulfur cluster assembly factor, mitochondrial)
- AIFM1 (apoptosis inducing factor mitochondria associated 1)
- DMAC2 (distal membrane arm assembly component 2)
- NDUFAF5 (NADH:ubiquinone oxidoreductase complex assembly factor 5)
- TMEM186 (transmembrane protein 186)
- NDUFAF4 (NADH:ubiquinone oxidoreductase complex assembly factor 4)
- NDUFAF6 (NADH:ubiquinone oxidoreductase complex assembly factor 6)
- TMEM126B (transmembrane protein 126B)
- NDUFAF8 (NADH:ubiquinone oxidoreductase complex assembly factor 8)
- TMEM70 (transmembrane protein 70)
- ECSIT (ECSIT signaling integrator)
- DMAC1 (distal membrane arm assembly component 1)
- FOXRED1 (FAD dependent oxidoreductase domain containing 1)
- LYRM2 (LYR motif containing 2)
- NDUFAF2 (NADH:ubiquinone oxidoreductase complex assembly factor 2)
- COA1 (cytochrome c oxidase assembly factor 1)
- TIMMDC1 (translocase of inner mitochondrial membrane domain containing 1)
- TMEM126A (transmembrane protein 126A)

Parent terms: is a OXPHOS
Child terms with annotated genes: CI subunits (44); CI assembly factors (22)
